MNXR165397: enoyl-[acyl-carrier-protein] reductase (NADH)

Reaction: a (2E)-enoyl-[ACP] (MNXM1091336) + NADH (MNXM10) = a 2,3-saturated acyl-[ACP] (MNXM1091337) + NAD(+) (MNXM8)
Not balanced or not checked.
Compounds:
- a (2E)-enoyl-[ACP] (MNXM1091336; rheaG:9925)
- NADH (MNXM10; chebi:57945), C21H27N7O14P2, charge -2, SMILES NC(=O)C1=CN([C@@H]2O[C@H](COP(=O)([O-])OP(=O)([O-])OC[C@H]3O[C@@H](N4C=NC5=C4N=CN=C5N)[C@H](O)[C@@H]3O)[C@@H](O)[C@H]2O)C=CC1
- a 2,3-saturated acyl-[ACP] (MNXM1091337; rheaG:9926)
- NAD(+) (MNXM8; chebi:57540), C21H26N7O14P2, charge -1, SMILES NC(=O)C1=CC=C[N+]([C@@H]2O[C@H](COP(=O)([O-])OP(=O)([O-])OC[C@H]3O[C@@H](N4C=NC5=C4N=CN=C5N)[C@H](O)[C@@H]3O)[C@@H](O)[C@H]2O)=C1
EC numbers: 1.3.1.9 (enoyl-[acyl-carrier-protein] reductase (NADH))

The same reaction in each source database:
- Rhea 10240: a 2,3-saturated acyl-[ACP] + NAD(+) = a (2E)-enoyl-[ACP] + NADH + H(+)
